RPL29P2 (Homo sapiens): relations recorded in Comparative Toxicogenomics Database

RPL29P2 is affected by Arsenic [PMID 25304211]; Lactic Acid [PMID 30851411]; benzo[a]pyrene [PMID 27901495]; valproic acid [PMID 29154799].